Drug resistance in ERBB2 KD mutants

Organism: Homo sapiens
Source: Reactome R-HSA-9665230

ERBB2 kinase domain (KD) mutants vary in their resistance to various tyrosine kinase inhibitors and therapeutic antibody trastuzumab (herceptin).
The following ERBB2 KD mutants are resistant to the therapeutic antibody trastuzumab (herceptin):
ERBB2 L755P (Nagano et al. 2018);
ERBB2 L755S (Nagano et al. 2018);
ERBB2 I767M (Bose et al. 2013);
ERBB2 D769Y (Nagano et al. 2018);
ERBB2 V777L (Nagano et al. 2018);
ERBB2 G778_P780dup (Bose et al. 2013, Nagano et al. 2018);
ERBB2 T798M (Rexer et al. 2013);
ERBB2 V842I (Nagano et al. 2018);
ERBB2 T862A (Nagano et al. 2018);
ERBB2 L869R (Hanker et al. 2017);
For ERBB2 R896C, both resistance (Bose et al. 2013) and sensitivity (Nagano et al. 2018) to trastuzumab have been reported.
PMID: 23220880, 29967253, 28274957, 23948973

Part of: Signaling by ERBB2 in Cancer
Contains the pathways:
- Resistance of ERBB2 KD mutants to afatinib
- Resistance of ERBB2 KD mutants to neratinib
- Resistance of ERBB2 KD mutants to tesevatinib
- Resistance of ERBB2 KD mutants to sapitinib
- Resistance of ERBB2 KD mutants to osimertinib
- Resistance of ERBB2 KD mutants to trastuzumab
- Resistance of ERBB2 KD mutants to AEE788
- Resistance of ERBB2 KD mutants to lapatinib

Members (sub-pathways included) (5): 5082, CDC37, ERBB2, ERBIN, HSP90AA1